cardiolipin acylhydrolase
KEGG reaction R09038

[Equation]
Cardiolipin + H2O <=> Monolysocardiolipin + Fatty acid

[Compounds]
- H2O (C00001, H2O)
- Fatty acid (C00162, CHO2R)
- Cardiolipin (C05980, C13H18O17P2R4)
- Monolysocardiolipin (C18129, C12H19O16P2R3)

[Substrate-product pairs]
- Cardiolipin / Monolysocardiolipin (RC00037)
- Fatty acid / Cardiolipin (RC00094)

[Pathways]
- Glycerophospholipid metabolism (map00564)

[Enzymes]
- (EC 3.1.1.-)

[Orthologs]
- cardiolipin-specific phospholipase (CLD1, K13535): budding yeast CLD1
